Organism: Homo sapiens
Modification: phosphorylation

Substrates and sites (the sources may list a subunit or partner of the modifying enzyme):
1. AKT1: Ser473 [SIGNOR; PMID 17353188]
2. AKT2: Ser474 [SIGNOR; PMID 17353188]
3. AKT3: Ser472 [SIGNOR; PMID 17353188]
4. EPHA2: Tyr575 [SIGNOR; PMID 21538645]; Tyr588 [SIGNOR; PMID 21538645]; Tyr594 [SIGNOR; PMID 21538645]; Tyr772 [SIGNOR; PMID 21538645]; Tyr960 [SIGNOR; PMID 21538645]
5. PDGFRB: Tyr857 [KEA, SIGNOR; PMID 1691440, 12149261]; Tyr1021 [KEA; PMID 7876130]
6. SRC: Tyr530 [SIGNOR; PMID 19088431]

Enzyme: ACP1
Protein name: Low molecular weight phosphotyrosine protein phosphatase